Regulon: PreQ1 regulon
Species: Clostridium scindens ATCC 35704
Database: RegPrecise 3
Biological process: Queuosine biosynthesis
Effector: Pre-queuosine1
Regulator family: RF00522
Regulog: PreQ1 - Clostridiaceae
Regulator type: RNA regulatory element
Size: 1 genes in 1 operons
Method: comparative genomics reconstruction; positions are relative to the first gene's start codon

Regulated operons:
Operon queT
  Element: ATGAATCGTGTGTTC... at -57 (score 22.5)
  queT (CLOSCI_01962): Substrate-specific component QueT (COG4708) of predicted queuosine-regulated ECF transporter
